MNXR101477: Methionine/Leucine exchange (Met in)

Reaction: L-leucine (MNXM1106761) [side 1] + L-methionine (MNXM738804) [side 2] = L-leucine (MNXM1106761) [side 2] + L-methionine (MNXM738804) [side 1]
Mass and charge balanced. Transport between compartments.
Compounds:
- L-leucine (MNXM1106761; chebi:57427), C6H13NO2, charge 0, SMILES CC(C)C[C@H]([NH3+])C(=O)[O-]
- L-methionine (MNXM738804; chebi:57844), C5H11NO2S, charge 0, SMILES CSCC[C@H]([NH3+])C(=O)[O-]

The same reaction in each source database:
- BiGG METLEUex (Methionine/Leucine exchange (Met in)): L-Methionine [cytosol] + L-Leucine [extracellular] = L-Leucine [cytosol] + L-Methionine [extracellular]
- Rhea 71051: L-leucine(out) + L-methionine(in) = L-leucine(in) + L-methionine(out)
- VMH METLEUex: L-leucine [cytosol] + L-methionine [extracellular] => L-methionine [cytosol] + L-leucine [extracellular]
